Lipid Droplets, Phospholipase A2, Arachidonic Acid, and Atherosclerosis
Lipid Droplets, Phospholipase A2, Arachidonic Acid, and Atherosclerosis. Miguel A. Bermúdez, et al. Biomedicines. 2021 Dec;9(12):1891. PMC8699036, F5

The lipid droplet as a source of AA for lipid mediator production. (i) The direct hydrolysis of the phospholipid monolayer by cPLA2α (red) is considered the major pathway. The free AA produced could either be used for eicosanoid synthesis or reacylated into neutral core lipids such as triacylgycerol. (ii) The action of sPLA2 (green) on the phospholipid monolayer provides an alternative route for AA mobilization. (iii) Release of AA from the inner core triacylglycerol, a process initiated by ATGL (brown), can provide additional free fatty acid for eicosanoid synthesis or to replenish the fatty acid lost in the phospholipid monolayer by the action of cPLA2α and/or sPLA2.
